FTCD deficiency
KEGG variant 10841v1, Homo sapiens
Type: Loss of function
Gene: FTCD  formimidoyltransferase cyclodeaminase

Variations:
* mutations; OmimVar: 606806

Networks:
* Histidine metabolism (nt06037)
* Folate metabolism (nt06038)

Diseases:
* Formiminotransferase deficiency (H01262)

References:
* Hilton JF et al. The molecular basis of glutamate formiminotransferase deficiency. Hum Mutat 22:67-73 (2003) PMID:12815595
